N1a-N1a:C5a+*-*+C7a:*-*
KEGG reaction class RC02750 (atom-type changes at the reaction centre, the different atoms and the matched atoms)

## Substrate-product pairs
L-Glutamine / Carbamoyl phosphate

## Reactions
2 ATP + L-Glutamine + HCO3- + H2O <=> 2 ADP + Orthophosphate + L-Glutamate + Carbamoyl phosphate (R00575)

## Pathways
Arginine biosynthesis (rn00220)
Pyrimidine metabolism (rn00240)
Alanine, aspartate and glutamate metabolism (rn00250)
Metabolic pathways (rn01100)
Biosynthesis of secondary metabolites (rn01110)
Biosynthesis of cofactors (rn01240)

## Orthologs
carbamoyl-phosphate synthase [EC:6.3.5.5] (K01954)
carbamoyl-phosphate synthase large subunit [EC:6.3.5.5] (K01955)
carbamoyl-phosphate synthase small subunit [EC:6.3.5.5] (K01956)
carbamoyl-phosphate synthase / aspartate carbamoyltransferase / dihydroorotase [EC:6.3.5.5 2.1.3.2 3.5.2.3] (K11540)
carbamoyl-phosphate synthase / aspartate carbamoyltransferase [EC:6.3.5.5 2.1.3.2] (K11541)
